# C1y-C1y:*-*:C1y+C1z+O1a-C1y+C1z+O1a
KEGG reaction class RC03111 (atom-type changes at the reaction centre, the different atoms and the matched atoms)

Substrate-product pairs:
D-Sorbose / D-Tagatose

Reactions:
D-Tagatose <=> D-Sorbose (R10818)

Orthologs:
D-psicose/D-tagatose/L-ribulose 3-epimerase [EC:5.1.3.30 5.1.3.31] (K18910)
